Data on one enzyme class from the literature (BRENDA)
Natural substrates and products in Neurospora crassa: 2-(hydroxysulfanyl)hercynine + reduced acceptor -> ergothioneine + acceptor + H2O [Hu 2014]; S-(hercyn-2-yl)-L-cysteine S-oxide + H2O -> 2-(hydroxysulfanyl)hercynine + pyruvate + ammonia [Hu 2014]; S-(hercyn-2-yl)-L-cysteine S-oxide + reduced acceptor -> ergothioneine + pyruvate + ammonia + acceptor [Hu 2014]; S-(hercyn-2-yl)-L-cysteine S-oxide + reduced acceptor -> ergothioneine + pyruvate + ammonia + acceptor (overall reaction) [Hu 2014]
Substrates and products in Neurospora crassa: enzyme activity determination by a 1H NMR assay of chemical shift of the imidazole hydrogen atoms and a colorimetric assay by coupling the C-S lyase reaction with lactate dehydrogenas, product determination by high-resolution mass spectrometry and NMR [Hu 2014]
Cofactors in Neurospora crassa: pyridoxal 5'-phosphate [Hu 2014]
KM in Neurospora crassa: 0.1947 mM for S-(hercyn-2-yl)-L-cysteine S-oxide (pH and temperature not specified in the publication) [Hu 2014]; 0.195 mM for S-(hercyn-2-yl)-L-cysteine S-oxide (pH not specified in the publication, temperature not specified in the publication) [Hu 2014]
Function in Neurospora crassa: physiological function (gene cluster egtABCDE is responsible for biosynthesis of ergothioneine. The final reaction, conversion of S-(hercyn-2-yl)-L-cysteine S-oxide into ergothioneine, is catalyzed by EgtE) [Seebeck 2010]; metabolism (the enzyme catalyzes a pyridoxal 5'-phosphate-mediated C-S lyase reaction in the ergothioneine biosynthesis) [Hu 2014]
Cloning in Neurospora crassa: expression in Escherichia coli [Hu 2014]; gene NCU11365, genome mining, cloning from a sequence determined by screening of an EgtB homologue sequence similarity network from Mycobacterum smegmatis EgtB, recombinant expression of enzyme EgtE in Escherichia coli strain BL21(DE3) [Hu 2014]
Purification in Neurospora crassa: recombinant enzyme from Escherichia coli strain BL21(DE3) [Hu 2014]
Application in Neurospora crassa: synthesis (the ergothioneine biosynthetic pathway (EgtA-EgtE catalysis) provides an opportunity for ergothioneine production through metabolic engineering) [Hu 2014]
Natural substrates and products in Schizosaccharomyces pombe: the ergothioneine pathway can also synthesize selenoneine, a selenium-containing derivative of ergothioneine, when the culture medium is supplemented with selenium. Selenoneine biosynthesis, unlike ergothioneine biosynthesis, does not produce a sulfoxide as its intermediate, but produces hercynylselenocysteine instead [Pluskal 2014]; S-(hercyn-2-yl)-L-cysteine S-oxide + reduced acceptor -> ergothioneine + pyruvate + ammonia + acceptor (overall reaction) [Pluskal 2014]
Metals and ions in Schizosaccharomyces pombe: Fe2+ (required for catalysis) [Pluskal 2014]
Function in Schizosaccharomyces pombe: metabolism (SPBC660.12c locus egt2+ represents the gene primarily responsible for the second step of ergothioneine biosynthesis in Schizosaccharomyces pombe) [Pluskal 2014]; physiological function (a gene deletion mutant shows a substantial decrease in ergothioneine, accompanied by accumulation of its immediate precursor, hercynylcysteine sulfoxide. Ergothioneine-deficient strains exhibit no phenotypic defects during vegetative growth or quiescence. The ergothioneine pathway can also synthesize selenoneine, a selenium-containing derivative of ergothioneine, when the culture medium is supplemented with selenium) [Pluskal 2014]
Variants in Schizosaccharomyces pombe: construction of an egt2+ overexpression system by replacing its native promoter with the nmt1+ promoter, which is inducible in the absence of thiamine. Generation of a egt2+ deletion mutant, DELTAegt2, by replacing the target loci in the wild-type 972 strain with the kanamycin resistance marker (kanMX). Mutant DELTASPBC660.12c, designated DELTAegt2, shows a substantial decrease in ergothioneine, accompanied by accumulation of its immediate precursor, hercynylcysteine sulfoxide. Ergothioneine-deficient strains exhibit no phenotypic defects during vegetative growth or quiescence. Construction of multiple deletion mutants of SPBC660.12c (egt2+) with the other candidate EgtE homologues, but even in successfully constructed double and triple mutants, a significant amount of EGT still remains, because hercynylcysteine sulfoxide can spontaneously convert into ergothioneine in the presence of pyridoxal 5'phosphate. Mutant DELTAegt1 strain shows no growth defects during cultivation in either rich (YE) or minimal (EMM2) culture media, deletion of gene egt1+ causes no significant perturbation to the intracellular metabolome of quiescent cells [Pluskal 2014]
Subunits in Schizosaccharomyces pombe: Egt-2 domain structure, overview [Pluskal 2014]
Cloning in Schizosaccharomyces pombe: gene egt2+, DNA and amino acid sequence determination and analysis, sequence comparisons, and phylogenetic tree [Pluskal 2014]
Substrates and products in Mycolicibacterium smegmatis: S-(hercyn-2-yl)-L-cysteine S-oxide + reduced acceptor -> ergothioneine + pyruvate + ammonia + acceptor [Khonde 2015, Song 2015]; (2R)-3-(2-[[(2R)-2-amino-2-carboxyethyl]sulfanyl]-2,3-dihydro-1H-imidazol-4-yl)-2-(trimethylazaniumyl)propanoate + reduced acceptor -> (2R)-3-(2-sulfido-2,3-dihydro-1H-imidazol-4-yl)-2-(trimethylazaniumyl)propanoate + pyruvate + ammonia + acceptor (thioether variant of S-(hercyn-2-yl)-L-cysteine S-oxide) [Song 2015]; 2-(hydroxysulfanyl)hercynine + reduced acceptor -> ergothioneine + acceptor + H2O [Song 2015]; S-(hercyn-2-yl)-L-cysteine S-oxide is the native EgtE substrate and a sulfenic acid intermediate is involved in the ergothioneine C-S lyase reaction [Song 2015]; S-(hercyn-2-yl)-L-cysteine S-oxide + H2O -> 2-(hydroxysulfanyl)hercynine + pyruvate + ammonia [Song 2015]
Cofactors in Mycolicibacterium smegmatis: pyridoxal 5'-phosphate (0.8 mol per mol of monomer. At pH 7.5, absorption near 420 nm, i.e. presence of ketoenamine tautomer) [Song 2015]
KM in Mycolicibacterium smegmatis: 0.121 mM for S-(hercyn-2-yl)-L-cysteine S-oxide (pH 8.0, temperature not specified in the publication) [Song 2015]; 1.96 mM for (2R)-3-(2-[[(2R)-2-amino-2-carboxyethyl]sulfanyl]-2,3-dihydro-1H-imidazol-4-yl)-2-(trimethylazaniumyl)propanoate (pH 8.0, temperature not specified in the publication) [Song 2015]
kcat in Mycolicibacterium smegmatis: 7.9 s-1 for (2R)-3-(2-[[(2R)-2-amino-2-carboxyethyl]sulfanyl]-2,3-dihydro-1H-imidazol-4-yl)-2-(trimethylazaniumyl)propanoate (pH 8.0, temperature not specified in the publication) [Song 2015]; 25.3 s-1 for S-(hercyn-2-yl)-L-cysteine S-oxide (pH 8.0, temperature not specified in the publication) [Song 2015]
Cloning in Mycolicibacterium smegmatis: expression in Escherichia coli [Song 2015]
Application in Mycolicibacterium smegmatis: analysis (a synthetic route toward ergothioneine pathway intermediates for the preparation of stable isotopically labelled hercynine-d3, which is enzymatically converted to ergothioneine-d3) [Khonde 2015]
Natural substrates and products in Neurospora crassa DSM 1257: 2-(hydroxysulfanyl)hercynine + reduced acceptor -> ergothioneine + acceptor + H2O [Hu 2014]; S-(hercyn-2-yl)-L-cysteine S-oxide + H2O -> 2-(hydroxysulfanyl)hercynine + pyruvate + ammonia [Hu 2014]; S-(hercyn-2-yl)-L-cysteine S-oxide + reduced acceptor -> ergothioneine + pyruvate + ammonia + acceptor [Hu 2014]; S-(hercyn-2-yl)-L-cysteine S-oxide + reduced acceptor -> ergothioneine + pyruvate + ammonia + acceptor (overall reaction) [Hu 2014]
Substrates and products in Neurospora crassa DSM 1257: enzyme activity determination by a 1H NMR assay of chemical shift of the imidazole hydrogen atoms and a colorimetric assay by coupling the C-S lyase reaction with lactate dehydrogenas, product determination by high-resolution mass spectrometry and NMR [Hu 2014]
Natural substrates and products in Neurospora crassa ATCC 24698: 2-(hydroxysulfanyl)hercynine + reduced acceptor -> ergothioneine + acceptor + H2O [Hu 2014]; S-(hercyn-2-yl)-L-cysteine S-oxide + H2O -> 2-(hydroxysulfanyl)hercynine + pyruvate + ammonia [Hu 2014]; S-(hercyn-2-yl)-L-cysteine S-oxide + reduced acceptor -> ergothioneine + pyruvate + ammonia + acceptor [Hu 2014]; S-(hercyn-2-yl)-L-cysteine S-oxide + reduced acceptor -> ergothioneine + pyruvate + ammonia + acceptor (overall reaction) [Hu 2014]
Substrates and products in Neurospora crassa ATCC 24698: enzyme activity determination by a 1H NMR assay of chemical shift of the imidazole hydrogen atoms and a colorimetric assay by coupling the C-S lyase reaction with lactate dehydrogenas, product determination by high-resolution mass spectrometry and NMR [Hu 2014]
Natural substrates and products in Schizosaccharomyces pombe 972: the ergothioneine pathway can also synthesize selenoneine, a selenium-containing derivative of ergothioneine, when the culture medium is supplemented with selenium. Selenoneine biosynthesis, unlike ergothioneine biosynthesis, does not produce a sulfoxide as its intermediate, but produces hercynylselenocysteine instead [Pluskal 2014]; S-(hercyn-2-yl)-L-cysteine S-oxide + reduced acceptor -> ergothioneine + pyruvate + ammonia + acceptor (overall reaction) [Pluskal 2014]

Enzyme: EC 4.4.1.36: hercynylcysteine S-oxide lyase.
MetaCyc pathways: ergothioneine biosynthesis I (bacteria); ergothioneine biosynthesis II (fungi)
Protein in Neurospora crassa: egt-2 (A7UX13) [Seebeck 2010, Hu 2014]
Names used in Neurospora crassa: egtE [Seebeck 2010, Hu 2014]; hercynylcysteine sulfoxide lyase [Seebeck 2010, Hu 2014]; Egt2 [Hu 2014]; hercynylcysteine sulfoxide lyase (UniProt) [Hu 2014]; NCU01256 protein [Hu 2014]; NCU11365 [Hu 2014]; PLP-dependent C-S lyase [Hu 2014]
Protein in Schizosaccharomyces pombe: egt2 (O94431) [Pluskal 2014]
Names used in Schizosaccharomyces pombe: Egt-2 [Pluskal 2014]; Egt2 [Pluskal 2014]; egt2+ [Pluskal 2014]; egtE [Pluskal 2014]; ergothioneine biosynthesis protein 2 [Pluskal 2014]; hercynylcysteine sulfoxide lyase (UniProt) [Pluskal 2014]; SPBC660.12c (locus name) [Pluskal 2014]
Protein in Mycolicibacterium smegmatis: studied in [Khonde 2015]; egtE (A0R5M7) [Song 2015]
Names used in Mycolicibacterium smegmatis: egtE [Song 2015]
Protein in Neurospora crassa DSM 1257: egt-2 (A7UX13) [Seebeck 2010, Hu 2014]
Protein in Neurospora crassa ATCC 24698: egt-2 (A7UX13) [Hu 2014]
Protein in Schizosaccharomyces pombe 972: egt2 (O94431) [Pluskal 2014]

References:
[Seebeck 2010] Seebeck, F.P. In vitro reconstitution of Mycobacterial ergothioneine biosynthesis (2010), J. Am. Chem. Soc., 132, 6632-6633 .
[Khonde 2015] Khonde, P.L.; Jardine, A. Improved synthesis of the super antioxidant, ergothioneine, and its biosynthetic pathway intermediates (2015), Org. Biomol. Chem., 13, 1415-1419 .
[Hu 2014] Hu, W.; Song, H.; Sae Her, A.; Bak, D.W.; Naowarojna, N.; Elliott, S.J.; Qin, L.; Chen, X.; Liu, P. Bioinformatic and biochemical characterizations of C-S bond formation and cleavage enzymes in the fungus Neurospora crassa ergothioneine biosynthetic pathway (2014), Org. Lett., 16, 5382-5385 .
[Pluskal 2014] Pluskal, T.; Ueno, M.; Yanagida, M. Genetic and metabolomic dissection of the ergothioneine and selenoneine biosynthetic pathway in the fission yeast, S. pombe, and construction of an overproduction system (2014), PLoS ONE, 9, e97774 .
[Song 2015] Song, H.; Hu, W.; Naowarojna, N.; Her, A.S.; Wang, S.; Desai, R.; Qin, L.; Chen, X.; Liu, P. Mechanistic studies of a novel C-S lyase in ergothioneine biosynthesis the involvement of a sulfenic acid intermediate (2015), Sci. Rep., 5, 11870 .